chlorothalonil + H2O = 4-hydroxychlorothalonil + chloride + 2 H(+)
Rhea reaction RHEA:65016

Left side:
- chlorothalonil: CHEBI:3639; formula C8Cl4N2, charge 0; SMILES N#Cc1c(Cl)c(Cl)c(Cl)c(C#N)c1Cl
- H2O [water]: CHEBI:15377; formula H2O, charge 0; SMILES O
Right side:
- 4-hydroxychlorothalonil [4-hydroxychlorothalonil(1−)]: CHEBI:156267; formula C8Cl3N2O, charge -1; SMILES N#Cc1c([O-])c(Cl)c(Cl)c(C#N)c1Cl
- chloride: CHEBI:17996; formula Cl, charge -1; SMILES [Cl-]
- 2 x H(+) [hydron]: CHEBI:15378; formula H, charge 1; SMILES [H+]
Reaction SMILES (left to right): N#CC1=C(Cl)C(Cl)=C(Cl)C(C#N)=C1Cl.[H]O[H]>>N#CC1=C([O-])C(Cl)=C(Cl)C(C#N)=C1Cl.[Cl-].[H+].[H+]
Status: approved, chemically balanced.

Literature: PMID:31331935, PMID:32358058
